Notch1/Numb/Snail signaling-induced EMT in adenomyosis
Aberrant expression of Notch1/numb/snail signaling, an epithelial mesenchymal transition related pathway, in adenomyosis. Shasha Qi, et al. Reprod Biol Endocrinol. 2015;13:96. PMC4549837, F7

Schematic representation of Notch1/Numb/Snail signaling-induced EMT in adenomyosis
